3,4-dichloropropionanilide
Homo sapiens, Comparative Toxicogenomics Database, MeSH C480141

3,4-dichloropropionanilide results in decreased expression of mRNA:
- IL2 (PMID 14976341)

3,4-dichloropropionanilide results in decreased secretion of protein:
- IL2 (PMID 14976341)

Interactions in context:
- 3,4-dichloropropionanilide results in decreased expression of and results in decreased phosphorylation of JUN protein (PMID 14976341)
